neuroligin
Organism: Homo sapiens
Source: Almen2009, functional category of intercellular communication
Parent category: cell adhesion

Members (3):
- NLGN2, NLGN3, NLGN4X